Pathway figure: An update on the role of thioredoxin-interacting protein in diabetic kidney disease: A mini review
Paper: An update on the role of thioredoxin-interacting protein in diabetic kidney disease: A mini review. Hong Sun, et al. Front Med (Lausanne). 2023;10:1153805. PMC10151556, F1
Candidate Homo sapiens genes, from OCR of the figure and alias matching: FOXO1, TXNIP, NLRP3, IL1B

Caption: Brief mechanism of TXNIP in DKD. In response to ROS stimulation, TXNIP is released from TRX. Then, it binds to NLRP3 and activates the NLRP3 inflammasome. The activated NLRP3 can then cleave IL-1β and IL-18 precursors, inducing an immunoinflammatory response in the kidneys of diabetics. FOXO1 may ameliorate DKD by affecting ROS generation and TXNIP-TRX pathway. In addition, TXNIP also damages renal cell autophagy and lipid metabolism, resulting in the development of DKD.
